Application of LIPUS in anti-inflammation and repair at the biological and molecular level
LIPUS as a potential strategy for anti-inflammation and repair: A review of the mechanisms. Gaocheng Wang, et al. Int J Med Sci. 2026;23(3). PMC12965064, F2

The application of LIPUS in anti-inflammation and repair at the biological and molecular level. LIPUS up-regulated phosphorylated FAK in synovial cells, leading to decreased ERK, c-JNK, and p38 phosphorylation. LIPUS modulated apoptosis and survival of osteoarticular synoviocytes through the integrin/FAK/MAPK signaling pathway. LIPUS activates SCs through the TrkB/Akt/CREB axis in peripheral nerves, enhancing SCs proliferation, migration, and nerve growth factor expression. In an adriamycin-induced chronic renal injury model, LIPUS treatment significantly ameliorated renal injury by blocking signaling between TGF-β1 and its downstream molecules, Smad2 and Smad3 to reduce fibrosis and inflammation. LIPUS partially mitigated hypoxia-induced cardiac fibroblast phenotypic changes through the TRAAK-mediated HIF-1α/DNMT3a signaling pathway. In LPS-induced NP cells, LIPUS inhibited the NF-κB signaling pathway by suppressing p-P65 protein expression and P65 translocation to the nucleus, i.e., inhibiting the NF-κB signaling pathway, inflammation, and catabolism in LPS-induced human degenerative medulla oblongata cells. By Figdraw. Abbreviation: CREB: cyclic-AMP response binding protein; DNMT3a: DNA methyltransferase3α; ERK: extracellular regulated protein kinases; HIF: hypoxia-inducible factor; JNK: c-Jun N-terminal kinase; LIPUS: low intensity pulse ultrasound; MAPK: mitogen-activated protein kinase; NF-κB: nuclear factor-κB; NP: nucleus pulposus; SCs: Schwann cells; TrkB: tyrosine Kinase receptor B; TGF-β: transforming growth factor-β; TRAAK: TWIK-related arachidonic acid-activated K+ channel

Text mining of the figure suggests these Homo sapiens genes: BDNF, SMAD2, SMAD3, SMAD4
Text mining of the figure suggests these Mus musculus genes: Bdnf, Smad2, Smad3, Smad4, Hif1a
